ZBTB44 (Homo sapiens): relations recorded in Comparative Toxicogenomics Database
This database curates links between chemicals and genes. Its gene-to-gene pairs are inferred by rule, often only because both genes are linked to the same chemical, so the cited papers may not show a direct effect.

ZBTB44 has its expression controlled by NOG [PMID 27188386]; PIK3CA [PMID 20453058].
ZBTB44 is affected by (-)-demecolcine [PMID 23649840]; Arsenic [PMID 25304211]; CGP 52608 [PMID 28238834]; FR900359 [PMID 37730182]; Selenium [PMID 19244175]; aflatoxin B1 [PMID 30157460]; all-trans-retinoic acid [PMID 33167477]; aristolochic acid A [PMID 33212167]; avobenzone [PMID 31016361]; benzo[a]pyrene [PMID 30157460]; benzo[a]pyrene diol epoxide I [PMID 19150397]; benzo[e]pyrene [PMID 30157460]; bisphenol A [PMID 31601247]; butanal [PMID 26079696]; cadmium atom [PMID 35301059]; caffeine [PMID 35688186]; cyclosporin A [PMID 25562108]; disodium selenite [PMID 24383545]; dorsomorphin [PMID 27188386]; indometacin [PMID 16984733]; methapyrilene [PMID 30157460]; methylmercury chloride [PMID 28001369]; naphthoquinone [PMID 23811387]; paracetamol [PMID 21420995]; phenylmercury acetate [PMID 26272509, 27188386].
ZBTB44 is affected by pinosylvin [PMID 23333577]; sodium arsenite [PMID 28589171]; sunitinib [PMID 31533062]; temozolomide [PMID 31758290]; urethane [PMID 28818685]; valproic acid [PMID 23179753, 25979313, 26272509, 27188386, 28001369, 29154799].
ZBTB44 is in a complex with RORA.